D-alanine biosynthesis in Francisella tularensis subsp. novicida (strain ATCC 15482 / CCUG 33449 / U112)

Class: Amino-acid biosynthesis

Sub-pathway: D-alanine from L-alanine
Step 1 of 1: Alanine racemase, gene alr (FTN_0746), UniProt A0Q5X2, EC 5.1.1.1
  L-alanine = D-alanine [RHEA:20249]
  Cofactors: pyridoxal 5'-phosphate
  Function: Catalyzes the interconversion of L-alanine and D-alanine. May also act on other amino acids.
  Evidence for the pathway: by sequence model
